Organism: Homo sapiens
Source: UniProt tissue, tissue

Members (4):
1. ALDH7A1, ANKRD1, CPD, DMD

Category: Hepatoma cells